GLI3 (GLI family zinc finger 3)
Signalling relations curated in SPIKE. Organism: Homo sapiens.

Upstream: DYRK2 inhibits (-) GLI3 by phosphorylation [Varjosalo 2008, PMID 18455992]
Upstream: GSK3B activates (+) GLI3 by phosphorylation [Kise 2009, PMID 19622347]
Upstream: SUFU activates (+) GLI3 by indirect. Sufu has  been shown to recruit GSK3b for Gli3 for processing, yielding the potent and pan-dominant Gli3 repressor [Stecca 2010, PMID 20083481]
Upstream: PIAS1 inhibits (-) GLI3 by sumoylation [Cox 2010, PMID 20711444]
Interacts with: CREBBP [PMID 10075717]; STK36 (Y2H) [PMID 10806483, 17145710]; SKI [PMID 12435627]; SUFU (Y2H) [PMID 10564661, 17145710]; ZIC1 [PMID 11238441]; ZIC2 [PMID 11238441]; ZBTB16 [PMID 16015334]